MNXR119974: reaction in the MetaNetX namespace

Reaction: decarboxy-demycosaminyl-nystatin + 2 H(+) + 3 O2 + 3 NADPH = demycosaminyl-nystatin + 3 NADP(+) + 4 H2O
Mass and charge balanced.
Compounds:
- decarboxy-demycosaminyl-nystatin (MNXM148194; metacycM:CPD-17499), C41H66O12, charge 0, SMILES C[C@@H]1[C@H](O)[C@@H](C)/C=C/C=C/CC/C=C/C=C/C=C/C=C/[C@H](O)C[C@@H]2O[C@](O)(C[C@@H](O)[C@H](O)CC[C@@H](O)C[C@@H](O)C[C@@H](O)CC(=O)O[C@H]1C)C[C@H](O)[C@H]2C
- H(+) (MNXM1; mnx:PROTON), H, charge 1, SMILES [H+]
- O2 (MNXM735438; chebi:15379), O2, charge 0, SMILES O=O
- NADPH (MNXM738702; chebi:57783), C21H26N7O17P3, charge -4, SMILES NC(=O)C1=CN([C@@H]2O[C@H](COP(=O)([O-])OP(=O)([O-])OC[C@H]3O[C@@H](N4C=NC5=C4N=CN=C5N)[C@H](OP(=O)([O-])[O-])[C@@H]3O)[C@@H](O)[C@H]2O)C=CC1
- demycosaminyl-nystatin (MNXM148209; metacycM:CPD-17498), C41H63O14, charge -1, SMILES C[C@@H]1[C@H](O)[C@@H](C)/C=C/C=C/CC/C=C/C=C/C=C/C=C/[C@H](O)C[C@@H]2O[C@](O)(C[C@@H](O)[C@H](O)CC[C@@H](O)C[C@@H](O)C[C@@H](O)CC(=O)O[C@H]1C)C[C@H](O)[C@H]2C(=O)[O-]
- NADP(+) (MNXM5; chebi:58349), C21H25N7O17P3, charge -3, SMILES NC(=O)C1=CC=C[N+]([C@@H]2O[C@H](COP(=O)([O-])OP(=O)([O-])OC[C@H]3O[C@@H](N4C=NC5=C4N=CN=C5N)[C@H](OP(=O)([O-])[O-])[C@@H]3O)[C@@H](O)[C@H]2O)=C1
- H2O (WATER; mnx:WATER), H2O, charge 0, SMILES [H]O[H]
EC numbers: 1.14.13

The same reaction in each source database:
- MetaCyc RXN-16252: decarboxy-demycosaminyl-nystatin + 3 NADPH + 2 H+ + 3 dioxygen => demycosaminyl-nystatin + 3 NADP+ + 4 H2O
- ModelSEED rxn46889: 3 NADPH + 3 O2 + 2 H+ + decarboxy-demycosaminyl-nystatin = 4 H2O + 3 NADP + demycosaminyl-nystatin
